dTDP-L-rhamnose biosynthesis

Organism: Arabidopsis thaliana
Source: AraCyc PMN 17

Reaction steps:
1. dTTP + α-D-glucopyranose 1-phosphate + H+ => dTDP-α-D-glucose + pyrophosphate (EC 2.7.7.24; DTDPGLUCOSEPP-RXN)
   no enzyme is linked to this step in the database
2. dTDP-α-D-glucose => H2O + dTDP-4-dehydro-6-deoxy-α-D-glucopyranose (EC 4.2.1.46; DTDPGLUCDEHYDRAT-RXN)
   enzyme: dTDP-glucose 4,6-dehydratase, encoded by AT1G19690
3. dTDP-4-dehydro-6-deoxy-α-D-glucopyranose => dTDP-4-dehydro-β-L-rhamnose (EC 5.1.3.13; DTDPDEHYDRHAMEPIM-RXN)
   enzyme: dTDP-α-L-rhamnose synthase, encoded by NRS/ER (AT1G63000); evidence: PMID 15020741. Note: The enzyme encoded by the Arabidopsis NRS/ER gene has been shown to act as a nucleotide-rhamnose synthase able to convert both UDP-glucose and dTDP-glucose into UDP-rhamnose and TDP-rhamnose, respectively [PMID 15020741]. The complete enzymatic characterization of NRS/ER was not possible due to low conversion rates of UDP-glucose to UDP-4-keto-6-deoxy-glucose, allowing for small amounts of substrate for NRS/ER [PMID 15020741].
   enzyme: dTDP-4-dehydrorhamnose 3,5-epimerase, encoded by NRS/ER (AT1G63000); evidence: PMID 15020741. Note: The enzyme encoded by the Arabidopsis NRS/ER gene has been shown to act as a nucleotide-rhamnose synthase able to convert both UDP-glucose and dTDP-glucose into UDP-rhamnose and TDP-rhamnose, respectively [PMID 15020741]. The complete enzymatic characterization of NRS/ER was not possible due to low conversion rates of UDP-glucose to UDP-4-keto-6-deoxy-glucose, allowing for small amounts of substrate for NRS/ER [PMID 15020741].
4. dTDP-4-dehydro-β-L-rhamnose + NADPH + H+ => dTDP-β-L-rhamnose + NADP+ (EC 1.1.1.133; DTDPDEHYRHAMREDUCT-RXN)
   enzyme: dTDP-α-L-rhamnose synthase, encoded by NRS/ER (AT1G63000); evidence: PMID 15020741. Note: The enzyme encoded by the Arabidopsis NRS/ER gene has been shown to act as a nucleotide-rhamnose synthase able to convert both UDP-glucose and dTDP-glucose into UDP-rhamnose and TDP-rhamnose, respectively [PMID 15020741]. The complete enzymatic characterization of NRS/ER was not possible due to low conversion rates of UDP-glucose to UDP-4-keto-6-deoxy-glucose, allowing for small amounts of substrate for NRS/ER [PMID 15020741].
   enzyme: dTDP-4-dehydrorhamnose reductase, encoded by NRS/ER (AT1G63000); evidence: PMID 15020741. Note: The enzyme encoded by the Arabidopsis NRS/ER gene has been shown to act as a nucleotide-rhamnose synthase able to convert both UDP-glucose and dTDP-glucose into UDP-rhamnose and TDP-rhamnose, respectively [PMID 15020741]. The complete enzymatic characterization of NRS/ER was not possible due to low conversion rates of UDP-glucose to UDP-4-keto-6-deoxy-glucose, allowing for small amounts of substrate for NRS/ER [PMID 15020741].
   enzyme: dTDP-4-dehydrorhamnose reductase, encoded by AT4G00560

Genes (3): AT1G19690, NRS/ER, AT4G00560

Identifier: DTDPRHAMSYN-PWY
Pathway class: dTDP-sugar Biosynthesis
References: PMID 11114506, 24831810, 11544225, 19126547, 11053865, 15752721, 10666586, 27009306, 15020741

Summary:
Supporting evidence for this pathway in Arabidopsis thaliana col: Enzyme(s) that catalyzes one or more of the key reactions in this pathway were predicted in Arabidopsis thaliana col. Summary from MetaCyc: β-L-rhamnopyranose is a deoxysugar that functions as a building block of the glycan component of the lipopolysaccharide present in ECA, the enterobacterial common antigen, and of the O-antigens of many bacterial species [PMID 11114506, 14670712]. L-rhamnose is also a component of the plant cell wall pectic polysaccharides rhamnogalacturonan type I and rhamnogalacturonan type II and is present in diverse plant secondary metabolites including anthocyanins, flavonoids and triterpenoids. L-rhamnose has also been observed in archaebacteria. For example, it is the terminal saccharide of the tetrasaccharide attached to the surface (S)-layer glycoprotein Asn-498 of the halophilic archaeon Haloferax volcanii [PMID 22029420, 24194539, 24831810]. Some bacteria such as the actinomycete Saccharopolyspora spinosa also utilize β-L-rhamnopyranose as a component of secondary metabolites (see spinosyn A biosynthesis for an example) [PMID 11544225] [PMID 19126547]. Like most deoxysugars, β-L-rhamnopyranose is synthesized in the activated form of a nucleotide sugar - dTDP-β-L-rhamnose. However, at least in some plants, such as mung bean (Vigna radiata), both dTDP-β-L-rhamnose and UDP-β-L-rhamnose act as sugar donors for the rhamnosylation of flavonoids [PMID 13864832]. Biosynthesis starts with α-D-glucopyranose 1-phosphate, which is activated by dTTP and converted to dTDP-4-dehydro-6-deoxy-α-D-glucopyranose in two steps. The first enzyme of the pathway, RmlA (RfbA) (EC 2.7.7.24), catalyzes the transfer of a thymidylmonophosphate nucleotide to α-D-glucopyranose 1-phosphate [PMID 11053865]. The second enzyme, RmlB (EC 4.2.1.46), catalyzes the oxidation of the C4 hydroxyl group of the sugar, followed by dehydration [PMID 10666612, 11243820]. These two steps are common in the synthesis of many modified sugars used for O-antigen synthesis (see superpathway of dTDP-glucose-derived O-antigen building blocks biosynthesis). dTDP-4-dehydro-6-deoxy-α-D-glucopyranose is then converted to dTDP-4-dehydro-β-L-rhamnose by the action of RmlC (EC 5.1.3.13) [PMID 10089454, 10802738]. In most organisms this enzyme only participates in β-L-rhamnopyranose production, although in some streptomyces species it also participates in synthesis of dTDP-4-O-demethyl-β-L-noviose (see dTDP-4-O-demethyl-β-L-noviose biosynthesis) [PMID 15752721]. The final enzyme of this pathway, EC 1.1.1.133, dTDP-4-dehydrorhamnose reductase, reduces the carbon at the 4th position, resulting in β-L-rhamnopyranose [PMID 10666586]. The pathway is ubiquitous and highly conserved in both Gram-positive and Gram-negative bacteria. It is also found in plants, fungi, and lower eukaryotes [PMID 27009306]. The last two enzymatic activities (epimerase and reductase) are performed in plants by one bifunctional enzyme, NRS/ER [PMID 15020741].
